Glycine biosynthesis in Streptococcus pneumoniae serotype 2 (strain D39 / NCTC 7466)

Class: Amino-acid biosynthesis

Sub-pathway: glycine from L-serine
Step 1 of 1: Serine hydroxymethyltransferase, gene glyA (SPD_0910), UniProt Q04KR0, EC 2.1.2.1
  (6R)-5,10-methylene-5,6,7,8-tetrahydrofolate + glycine + H2O = (6S)-5,6,7,8-tetrahydrofolate + L-serine [RHEA:15481]
  Cofactors: pyridoxal 5'-phosphate
  Location: Cytoplasm
  Evidence for the pathway: by sequence model
